Junchoto
KEGG drug D06983

## Properties
  Component: Rehmannia root, Japanese angelica root, Rhubarb, Peach kernel, Magnolia bark, Apricot kernel, Scutellaria root, Hemp fruit, Glycyrrhiza, Immature orange

## Efficacy
  Laxative

## Classification
  Therapeutic category of drugs in Japan > 5  Crude drugs and Chinese medicine formulations > 52  Traditional Chinese medicines > 520  Traditional Chinese medicines > 5200  Traditional Chinese medicines
  Classification of Japanese OTC drugs > Kampo preparations > 78 Kampo formulas (210 formulas)
  Risk category of Japanese OTC drugs > Second-class OTC drugs > TCM formulas > Junchoto
  Traditional Chinese Medicine in Japan > Formulas > Purgative formulas > Purgative formulas

## Comment
  Therapeutic category: 5200
  Product: D06983<JP>

## Cross-references
  PubChem: 51091325
